APL5 (SGD:S000006116)
Organism: Saccharomyces cerevisiae S288C
Type: Gene Ontology causal activity model

Annotated activities:
- APL5 acts in Golgi to vacuole transport [mutant phenotype: PMID 9335339]
- APL5 acts in protein targeting to vacuole [mutant phenotype: PMID 17895371]
- APL5 has protein binding; input VPS41 [physical interaction: PMID 10559961]
Other statements:
- APL5 (part of AP-3 adaptor complex) [mutant phenotype: PMID 9250663]